source (SBML model, repository sybila/biodivine-boolean-models) (part 1 of 2)

Organism: Homo sapiens


Species
- AHR/L-KYN_complex: symbol csa2; levels 0-1
- PXLP-KYAT1_complex: symbol csa1; levels 0-1; fixed; UniProt Q16773 KYAT1; CHEBI:18405
- NMNAT3:Mg2+_complex: symbol csa3; levels 0-1; fixed; UniProt Q96T66 NMNAT3; CHEBI:18420
- NADK:Zn2+ tetramer_complex: symbol csa17; levels 0-1; fixed; UniProt O95544 NADK; CHEBI:29105
- NMNAT2:Mg2+_complex: symbol csa16; levels 0-1; fixed; UniProt Q9BZQ4 NMNAT2; CHEBI:18420
- RNLS:FAD_complex: symbol csa20; levels 0-1; fixed; UniProt Q5VYX0 RNLS; CHEBI:16238
- PTCS2:celecoxib_complex: symbol csa34; levels 0-1; fixed; UniProt P35354 PTGS2; CHEBI:41423
- Nf-KB Complex_complex: symbol csa36; levels 0-1; UniProt P19838 NFKB1; UniProt Q04206 RELA; UniProt Q00653 NFKB2
- NT5E:Zn2+_complex: symbol csa35; levels 0-1; fixed; UniProt P21589 NT5E; CHEBI:29105
- NMNAT1:Zn2+_complex: symbol csa26; levels 0-1; fixed; UniProt Q9HAN9 NMNAT1; CHEBI:29105
- IDO1_complex: symbol csa39; levels 0-1; UniProt P14902 IDO1
- L-Tryptophan_simple_molecule_cell: symbol sa1; levels 0-1; CHEBI:57912
- L-Tryptophan_simple_molecule_human host: symbol sa2; levels 0-1; fixed; CHEBI:57912
- Epacadostat_drug: symbol sa3; levels 0-1; fixed
- O2_simple_molecule: symbol sa4; levels 0-1; fixed; CHEBI:15379
- apo-IDO1: symbol sa5; levels 0-1; UniProt P14902 IDO1
- IDO2: symbol sa7; levels 0-1; fixed; UniProt Q6ZQW0 IDO2
- SLC36A4: symbol sa8; levels 0-1; fixed; UniProt Q6YBV0 SLC36A4
- H2O_simple_molecule_cell: symbol sa10; levels 0-1; CHEBI:15377
- NFK_simple_molecule: symbol sa11; levels 0-1; CHEBI:18377
- AP-DOBu_simple_molecule: symbol sa12; levels 0-1; CHEBI:17442
- I3PROPA: symbol sa13; levels 0-1; fixed; CHEBI:43580
- I3LACT: symbol sa14; levels 0-1; fixed; CHEBI:55528
- HCOOH_simple_molecule: symbol sa15; levels 0-1; CHEBI:30751
- L-Phe_simple_molecule: symbol sa16; levels 0-1; fixed; CHEBI:58095
- L-Kynurenine_simple_molecule: symbol sa17; levels 0-1; CHEBI:16946
- AFMID: symbol sa18; levels 0-1; fixed; UniProt Q63HM1 AFMID
- CCBL2: symbol sa19; levels 0-1; fixed; UniProt Q6YP21 KYAT3
- PYR_simple_molecule: symbol sa20; levels 0-1; fixed; CHEBI:15361
- NADP+_simple_molecule_cell: symbol sa23; levels 0-1; CHEBI:18009
- NADPH_simple_molecule_cell: symbol sa24; levels 0-1; fixed; CHEBI:16474
- H+_ion_cell: symbol sa25; levels 0-1; CHEBI:15378
- AHR: symbol sa26; levels 0-1; fixed; UniProt P35869 AHR
- KYNA_simple_molecule: symbol sa28; levels 0-1; CHEBI:18344
- L-Ala_simple_molecule: symbol sa29; levels 0-1; CHEBI:57972
- HAAO: symbol sa30; levels 0-1; fixed; UniProt P46952 HAAO
- 3HAA_simple_molecule: symbol sa31; levels 0-1; CHEBI:15793
- 3HKYN_simple_molecule: symbol sa32; levels 0-1; CHEBI:17380
- KYNU: symbol sa34; levels 0-1; fixed; UniProt Q16719 KYNU
- Regulatory T-cell generation_phenotype: symbol sa35; levels 0-1; GO:0045066
- ACMSD: symbol sa37; levels 0-1; fixed; UniProt Q8TDX5 ACMSD
- ACS_simple_molecule: symbol sa38; levels 0-1; CHEBI:29044
- CO2_simple_molecule: symbol sa40; levels 0-1; CHEBI:16526
- QUIN_simple_molecule: symbol sa41; levels 0-1; CHEBI:16675
- NADH_simple_molecule_cell: symbol sa44; levels 0-1; CHEBI:57945
- NAD+_simple_molecule_cell: symbol sa45; levels 0-1; CHEBI:57540
- 2AMA_simple_molecule: symbol sa47; levels 0-1; CHEBI:15745
- 2AM_simple_molecule: symbol sa49; levels 0-1; CHEBI:16886
- iNOS_rna: symbol sa59; levels 0-1; GeneID 4348; GeneID 4843
- iNOS: symbol sa60; levels 0-1; UniProt P35228 NOS2
- IFN-G: symbol sa62; levels 0-1; fixed; UniProt Q14609
- NO_simple_molecule: symbol sa64; levels 0-1; CHEBI:16480
- IDO1_rna: symbol sa65; levels 0-1; GeneID 3620
- ATP_simple_molecule_mitochondrial matrix: symbol sa94; levels 0-1; fixed; CHEBI:30616
- NAMN_simple_molecule_mitochondrial matrix: symbol sa95; levels 0-1; fixed; CHEBI:15763
- PPi (3-)_simple_molecule: symbol sa96; levels 0-1; CHEBI:33019
- NAAD_simple_molecule_mitochondrial matrix: symbol sa97; levels 0-1; CHEBI:18304
- H+_ion_mitochondrial matrix: symbol sa98; levels 0-1; CHEBI:15378
- ADP_simple_molecule_mitochondrial matrix: symbol sa99; levels 0-1; CHEBI:456216
- NADPH_simple_molecule_mitochondrial matrix: symbol sa100; levels 0-1; CHEBI:16474
- S-NADPHX_simple_molecule: symbol sa101; levels 0-1; CHEBI:64084
- R-NADPHX_simple_molecule: symbol sa102; levels 0-1; fixed; CHEBI:64085
- NADP+_simple_molecule_mitochondrial matrix: symbol sa104; levels 0-1; CHEBI:18009
- Pi_simple_molecule: symbol sa105; levels 0-1; CHEBI:18367
- CARKD: symbol sa106; levels 0-1; fixed; UniProt Q8IW45 NAXD
- NAD+_simple_molecule_mitochondrial matrix: symbol sa108; levels 0-1; fixed; CHEBI:57540
- PRPP_simple_molecule: symbol sa187; levels 0-1; fixed; CHEBI:17111
- NAPRT1: symbol sa188; levels 0-1; fixed; UniProt Q6XQN6 NAPRT
- NCA_simple_molecule: symbol sa189; levels 0-1; CHEBI:32544
- Mg2+_ion: symbol sa191; levels 0-1; fixed; CHEBI:18420
- PPi_simple_molecule: symbol sa192; levels 0-1; CHEBI:29888
- L-Gln_simple_molecule: symbol sa197; levels 0-1; fixed; CHEBI:58359
- NAMN_simple_molecule_cell: symbol sa199; levels 0-1; CHEBI:15763
- NAAD_simple_molecule_cell: symbol sa200; levels 0-1; CHEBI:18304
- PPi(3-)_simple_molecule_cell: symbol sa203; levels 0-1; CHEBI:33019
- ATP_simple_molecule_cell: symbol sa204; levels 0-1; fixed; CHEBI:30616
- NAMPT: symbol sa206; levels 0-1; fixed; UniProt P43490 NAMPT
- QPRT: symbol sa207; levels 0-1; fixed; UniProt Q15274 QPRT
- NADSYN1 hexamer: symbol sa208; levels 0-1; fixed; UniProt Q6IA69 NADSYN1
- PARPs: symbol sa209; levels 0-1; fixed; UniProt Q8N5Y8 PARP16; UniProt Q53GL7 PARP10; UniProt Q8IXQ6 PARP9
- L-Glu_simple_molecule: symbol sa212; levels 0-1; CHEBI:29985
- NNMT: symbol sa214; levels 0-1; fixed; UniProt P40261 NNMT
- NMRK2: symbol sa215; levels 0-1; fixed; UniProt Q9NPI5 NMRK2
- AMP_simple_molecule_cell: symbol sa216; levels 0-1; CHEBI:16027
- ADP_simple_molecule_cell: symbol sa217; levels 0-1; CHEBI:456216
- MNA_simple_molecule: symbol sa220; levels 0-1; CHEBI:16797
- NAM_simple_molecule_cell: symbol sa221; levels 0-1; CHEBI:17154
- NMN_simple_molecule_cell: symbol sa223; levels 0-1; CHEBI:14649
- NAR_simple_molecule: symbol sa224; levels 0-1; fixed; CHEBI:58527
- AdoHcy_simple_molecule: symbol sa231; levels 0-1; CHEBI:16680
- AdoMet_simple_molecule: symbol sa232; levels 0-1; fixed; CHEBI:15414
- (ADP-D-ribosyl)(n)-acceptor_simple_molecule: symbol sa233; levels 0-1; fixed; CHEBI:133202
- (ADP-D-ribosyl)(n+1)-acceptor_simple_molecule: symbol sa234; levels 0-1; CHEBI:133203
- NMRK1: symbol sa236; levels 0-1; fixed; UniProt Q9NWW6 NMRK1
- NR_simple_molecule: symbol sa238; levels 0-1; fixed; CHEBI:15927
- dh-beta-NAD_simple_molecule: symbol sa249; levels 0-1; fixed; CHEBI:90171; CHEBI:90174
- O2_ion: symbol sa250; levels 0-1; fixed; CHEBI:15379
- H+_ion_human host: symbol sa251; levels 0-1; CHEBI:15378
- NAM_simple_molecule_human host: symbol sa253; levels 0-1; CHEBI:17154
- H2O2_simple_molecule: symbol sa254; levels 0-1; CHEBI:16240
- H2O_simple_molecule_human host: symbol sa255; levels 0-1; fixed; CHEBI:15377
- NAD+_simple_molecule_human host: symbol sa256; levels 0-1; CHEBI:57540
- ADP-ribose_simple_molecule: symbol sa258; levels 0-1; CHEBI:57967
- Pi_ion: symbol sa259; levels 0-1; CHEBI:18367
- NMN_simple_molecule_human host: symbol sa260; levels 0-1; CHEBI:14649
- NRNAM_simple_molecule: symbol sa263; levels 0-1; CHEBI:15927
- BST1: symbol sa264; levels 0-1; fixed; UniProt Q10588 BST1
- CD38: symbol sa265; levels 0-1; fixed; UniProt P28907 CD38
- SLC22A13: symbol sa268; levels 0-1; fixed; UniProt Q9Y226 SLC22A13
- SLC5A8: symbol sa269; levels 0-1; fixed; UniProt Q8N695 SLC5A8
- H2O_simple_molecule_peroxisome: symbol sa284; levels 0-1; fixed; CHEBI:15377
- NMNH_simple_molecule: symbol sa285; levels 0-1; CHEBI:74452
- NADH_simple_molecule_peroxisome: symbol sa286; levels 0-1; fixed; CHEBI:57945
- H+_ion_peroxisome: symbol sa287; levels 0-1; CHEBI:15378
- AMP_simple_molecule_peroxisome: symbol sa288; levels 0-1; fixed; CHEBI:16027
- NUDT12: symbol sa289; levels 0-1; fixed; UniProt Q9BQG2 NUDT12
- NAAD_simple_molecule_nucleus: symbol sa290; levels 0-1; CHEBI:18304
- NAMN_simple_molecule_nucleus: symbol sa291; levels 0-1; fixed; CHEBI:15763
- PPi(3-)_simple_molecule_nucleus: symbol sa292; levels 0-1; CHEBI:33019
- ATP_simple_molecule_nucleus: symbol sa293; levels 0-1; fixed; CHEBI:30616
- PTGS2: symbol sa315; levels 0-1; fixed; UniProt P35354 PTGS2
- PGI2_simple_molecule: symbol sa316; levels 0-1; CHEBI:15552
- PGH2_simple_molecule: symbol sa317; levels 0-1; CHEBI:15554
- H2O_simple_molecule_endoplasmic reticulum: symbol sa318; levels 0-1; CHEBI:15377
- H+_ion_endoplasmic reticulum: symbol sa319; levels 0-1; fixed; CHEBI:15378
- e-_ion: symbol sa320; levels 0-1; fixed; CHEBI:10545
- PGG2_simple_molecule: symbol sa321; levels 0-1; fixed; CHEBI:27647
- NADK2: symbol sa324; levels 0-1; fixed; UniProt Q4G0N4 NADK2
- APOA1BP: symbol sa329; levels 0-1; fixed; UniProt O95544 NADK
- monocarboxylates transported by SLC5A8_simple_molecule_cell: symbol sa334; levels 0-1
- Na+_ion_human host: symbol sa336; levels 0-1; fixed; CHEBI:29101
- Na+_ion_cell: symbol sa337; levels 0-1; CHEBI:29101
- monocarboxylates transported by SLC5A8_simple_molecule_human host: symbol sa338; levels 0-1; fixed
- PTGIS: symbol sa339; levels 0-1; fixed; UniProt Q16647 PTGIS
- HMOX1_rna: symbol sa341; levels 0-1; GeneID 3162
- Orf3a: symbol sa350; levels 0-1; fixed; UniProt P0DTC3
- HMOX1_cell: symbol sa351; levels 0-1
- HMOX1_cell: symbol sa352; levels 0-1
- Heme_simple_molecule: symbol sa355; levels 0-1; fixed; CHEBI:30413
- Fe2+_ion: symbol sa357; levels 0-1; CHEBI:29033
- Biliverdin_simple_molecule: symbol sa361; levels 0-1; CHEBI:17033
- CO_simple_molecule: symbol sa362; levels 0-1; CHEBI:17245
- Effector T-cell apoptosis_phenotype: symbol sa371; levels 0-1; GO:1902483
- CA_simple_molecule: symbol sa373; levels 0-1
- Th1 cell cytokine production_phenotype: symbol sa374; levels 0-1; GO:0035744
- T-cell apoptosis_phenotype: symbol sa375; levels 0-1; GO:0070231
- Dendritic cell maturation_phenotype: symbol sa376; levels 0-1; GO:0097029
- KMO: symbol sa377; levels 0-1; fixed; UniProt O15229 KMO
- L-Arginine_simple_molecule: symbol sa378; levels 0-1; fixed; CHEBI:16467
- Citrulline_simple_molecule: symbol sa382; levels 0-1; CHEBI:16349

Logical rules
- AHR/L-KYN_complex: level 1 if sa17 = 1 and sa26 = 1; otherwise 0
   inputs: L-Kynurenine_simple_molecule (activates), AHR (activates)
   PMID 28673995, PMID 29531094, PMID 23123095, PMID 21041655
- Nf-KB Complex_complex: level 1 if sa362 = 0; otherwise 0
   inputs: CO_simple_molecule (inhibits)
   PMID 15249210
- IDO1_complex: level 1 if sa355 = 1 and sa5 = 1; otherwise 0
   inputs: Heme_simple_molecule (activates), apo-IDO1 (activates)
   PMID 28523098, PMID 29531094, PMID 32292563
- L-Tryptophan_simple_molecule_cell: level 1 if sa2 = 1 and sa8 = 1; otherwise 0
   inputs: L-Tryptophan_simple_molecule_human host (activates), SLC36A4 (activates)
   Reactome ID:R-HSA-8870352.2
- apo-IDO1: level 1 if sa65 = 1; otherwise 0
   inputs: IDO1_rna (activates)
- H2O_simple_molecule_cell: level 1 if sa17 = 1 and sa24 = 1 and sa25 = 1 and sa4 = 1 and sa377 = 1 or sa12 = 1 or sa38 = 1 or sa41 = 1 and sa187 = 1 and sa25 = 1 and sa207 = 1 or sa355 = 1 and sa4 = 1 and sa24 = 1 and sa352 = 1; otherwise 0
   inputs: L-Kynurenine_simple_molecule (activates), NADPH_simple_molecule_cell (activates), H+_ion_cell (activates), O2_simple_molecule (activates), KMO (activates), AP-DOBu_simple_molecule (activates), ACS_simple_molecule (activates), QUIN_simple_molecule (activates), PRPP_simple_molecule (activates), QPRT (activates), Heme_simple_molecule (activates), HMOX1_cell (sa352) (activates)
   Reactome ID:R-HSA-71200.2 Reactome ID:R-HSA-893609.1 Reactome ID:R-HSA-197187.2 Reactome ID: R-HSA-197268.3 Reactome ID:R-HSA-189398.2
- NFK_simple_molecule: level 1 if sa1 = 1 and sa4 = 1 and sa7 = 1 or sa1 = 1 and sa4 = 1 and csa39 = 1 and sa3 = 0; otherwise 0
   inputs: L-Tryptophan_simple_molecule_cell (activates), O2_simple_molecule (activates), IDO2 (activates), IDO1_complex (activates), Epacadostat_drug (inhibits)
   PMID 29531094, PMID 28523098, PMID 30338242, PMID 32292563
   Reactome ID:R-HSA-888614.3 Reactome ID:R-HSA-198563.3
- AP-DOBu_simple_molecule: level 1 if sa17 = 1 and sa20 = 1 and csa1 = 1 and sa13 = 0 and sa16 = 0 and sa14 = 0; otherwise 0
   inputs: L-Kynurenine_simple_molecule (activates), PYR_simple_molecule (activates), PXLP-KYAT1_complex (activates), I3PROPA (inhibits), L-Phe_simple_molecule (inhibits), I3LACT (inhibits)
   Reactome ID:R-HSA-893596.4
- HCOOH_simple_molecule: level 1 if sa11 = 1 and sa10 = 1 and sa18 = 1; otherwise 0
   inputs: NFK_simple_molecule (activates), H2O_simple_molecule_cell (activates), AFMID (activates)
   PMID 29531094
   Reactome ID:R-HSA-71189.2
- L-Kynurenine_simple_molecule: level 1 if sa11 = 1 and sa10 = 1 and sa18 = 1; otherwise 0
   inputs: NFK_simple_molecule (activates), H2O_simple_molecule_cell (activates), AFMID (activates)
   PMID 29531094
   Reactome ID:R-HSA-71189.2
- NADP+_simple_molecule_cell: level 1 if sa17 = 1 and sa24 = 1 and sa25 = 1 and sa4 = 1 and sa377 = 1 or sa45 = 1 and sa204 = 1 and csa17 = 1 or sa355 = 1 and sa4 = 1 and sa24 = 1 and sa352 = 1 or sa378 = 1 and sa24 = 1 and sa4 = 1 and sa60 = 1; otherwise 0
   inputs: L-Kynurenine_simple_molecule (activates), NADPH_simple_molecule_cell (activates), H+_ion_cell (activates), O2_simple_molecule (activates), KMO (activates), NAD+_simple_molecule_cell (activates), ATP_simple_molecule_cell (activates), NADK:Zn2+ tetramer_complex (activates), Heme_simple_molecule (activates), HMOX1_cell (sa352) (activates), L-Arginine_simple_molecule (activates), iNOS (activates)
   PMID 15249210, PMID 11463332
   Reactome ID:R-HSA-71200.2 Reactome ID: R-HSA-197198.2 Reactome ID:R-HSA-189398.2
- H+_ion_cell: level 1 if sa47 = 1 and sa45 = 1 and sa10 = 1 or sa224 = 1 and sa204 = 1 and sa236 = 1 or sa224 = 1 and sa204 = 1 and sa215 = 1 or sa238 = 1 and sa204 = 1 and sa236 = 1 or sa238 = 1 and sa204 = 1 and sa215 = 1 or sa378 = 1 and sa24 = 1 and sa4 = 1 and sa60 = 1; otherwise 0
   inputs: 2AMA_simple_molecule (activates), NAD+_simple_molecule_cell (activates), H2O_simple_molecule_cell (activates), NAR_simple_molecule (activates), ATP_simple_molecule_cell (activates), NMRK1 (activates), NMRK2 (activates), NR_simple_molecule (activates), L-Arginine_simple_molecule (activates), NADPH_simple_molecule_cell (activates), O2_simple_molecule (activates), iNOS (activates)
   PMID 15249210, PMID 11463332
   Reactome ID:R-HSA-71239.2 Reactome ID: R-HSA-8869606.3 Reactome ID: R-HSA-8869607.3 Reactome ID: R-HSA-8869633.3 Reactome ID: R-HSA-8869627.3
- KYNA_simple_molecule: level 1 if sa12 = 1; otherwise 0
   inputs: AP-DOBu_simple_molecule (activates)
   Reactome ID:R-HSA-893609.1
- L-Ala_simple_molecule: level 1 if sa17 = 1 and sa20 = 1 and csa1 = 1 and sa13 = 0 and sa16 = 0 and sa14 = 0 or sa17 = 1 and sa20 = 1 and sa19 = 1 or sa32 = 1 and sa10 = 1 and sa34 = 1; otherwise 0
   inputs: L-Kynurenine_simple_molecule (activates), PYR_simple_molecule (activates), PXLP-KYAT1_complex (activates), I3PROPA (inhibits), L-Phe_simple_molecule (inhibits), I3LACT (inhibits), CCBL2 (activates), 3HKYN_simple_molecule (activates), H2O_simple_molecule_cell (activates), KYNU (activates)
   Reactome ID:R-HSA-893596.4 Reactome ID:R-HSA-901097.1 Reactome ID:R-HSA-71217.2
- 3HAA_simple_molecule: level 1 if sa32 = 1 and sa10 = 1 and sa34 = 1; otherwise 0
   inputs: 3HKYN_simple_molecule (activates), H2O_simple_molecule_cell (activates), KYNU (activates)
   Reactome ID:R-HSA-71217.2
- 3HKYN_simple_molecule: level 1 if sa17 = 1 and sa24 = 1 and sa25 = 1 and sa4 = 1 and sa377 = 1; otherwise 0
   inputs: L-Kynurenine_simple_molecule (activates), NADPH_simple_molecule_cell (activates), H+_ion_cell (activates), O2_simple_molecule (activates), KMO (activates)
   Reactome ID:R-HSA-71200.2
- Regulatory T-cell generation_phenotype: level 1 if sa31 = 1 or csa2 = 1; otherwise 0
   inputs: 3HAA_simple_molecule (activates), AHR/L-KYN_complex (activates)
   PMID 23123095, PMID 28673995, PMID 23123095, PMID 21041655
- ACS_simple_molecule: level 1 if sa31 = 1 and sa4 = 1 and sa30 = 1; otherwise 0
   inputs: 3HAA_simple_molecule (activates), O2_simple_molecule (activates), HAAO (activates)
   Reactome ID:R-HSA-71218.2
- CO2_simple_molecule: level 1 if sa38 = 1 and sa37 = 1 or sa41 = 1 and sa187 = 1 and sa25 = 1 and sa207 = 1; otherwise 0
   inputs: ACS_simple_molecule (activates), ACMSD (activates), QUIN_simple_molecule (activates), PRPP_simple_molecule (activates), H+_ion_cell (activates), QPRT (activates)
   Reactome ID:R-HSA-71223.2 Reactome ID: R-HSA-197268.3